Ligand: Misoprostol
Organism: Homo sapiens

Receptors in cell-cell communication lists:
- PTGER1 (Prostaglandin E2 receptor EP1 subtype): listed by MetaLinksDB; metabolite binding; score 711
- PTGER2 (Prostaglandin E2 receptor EP2 subtype): listed by MetaLinksDB; metabolite binding; score 904; metabolite activation
- PTGER3 (Prostaglandin E2 receptor EP3 subtype): listed by MetaLinksDB; metabolite binding; score 930; metabolite activation
- PTGER4 (Prostaglandin E2 receptor EP4 subtype): listed by MetaLinksDB; metabolite binding; score 939; metabolite activation
- PTGIR (Prostacyclin receptor): listed by MetaLinksDB; metabolite binding; score 835; metabolite inhibition